MNXR155013: UDP-Glucuronosyltransferase (UGT) cytosolic (cholic acid)

Reaction: Cholic acid-24glucuronide, CA-24G (MNXM1092638) + UDP (MNXM1102128) = UDP-alpha-D-glucuronate (MNXM1104890) + cholate (MNXM1371683)
Not balanced or not checked.
Compounds:
- Cholic acid-24glucuronide, CA-24G (MNXM1092638; biggM:ca24g)
- UDP (MNXM1102128; chebi:58223), C9H11N2O12P2, charge -3, SMILES O=C1C=CN([C@@H]2O[C@H](COP(=O)([O-])OP(=O)([O-])[O-])[C@@H](O)[C@H]2O)C(=O)N1
- UDP-alpha-D-glucuronate (MNXM1104890; chebi:58052), C15H19N2O18P2, charge -3, SMILES O=C1C=CN([C@@H]2O[C@H](COP(=O)([O-])OP(=O)([O-])O[C@H]3O[C@H](C(=O)[O-])[C@@H](O)[C@H](O)[C@H]3O)[C@@H](O)[C@H]2O)C(=O)N1
- cholate (MNXM1371683; chebi:29747), C24H39O5, charge -1, SMILES C[C@H](CCC(=O)[O-])[C@H]1CC[C@H]2[C@@H]3[C@H](O)C[C@@H]4C[C@H](O)CC[C@]4(C)[C@H]3C[C@H](O)[C@]12C

The same reaction in each source database:
- BiGG CA24GSc (UDP-Glucuronosyltransferase (UGT) cytosolic (cholic acid)): UDP C9H11N2O12P2 + Cholic acid-24glucuronide, CA-24G = UDP-D-glucuronate + Cholate c
- BiGG CA24GSr (UDP-Glucuronosyltransferase (UGT) (cholic acid)): UDP C9H11N2O12P2 + Cholic acid-24glucuronide, CA-24G = UDP-D-glucuronate + Cholate c
